MNXR165340: reaction in the MetaNetX namespace

Reaction: beta-D-fructose 6-phosphate (MNXM1107898) + L-lysine (MNXM1364268) + H(+) (MNXM1) = Glucoselysine-6-phosphate (MNXM156384) + H2O (WATER)
Mass and charge balanced.
Compounds:
- beta-D-fructose 6-phosphate (MNXM1107898; chebi:57634), C6H11O9P, charge -2, SMILES O=P([O-])([O-])OC[C@H]1O[C@](O)(CO)[C@@H](O)[C@@H]1O
- L-lysine (MNXM1364268; chebi:32551), C6H15N2O2, charge 1, SMILES [NH3+]CCCC[C@H]([NH3+])C(=O)[O-]
- H(+) (MNXM1; mnx:PROTON), H, charge 1, SMILES [H+]
- Glucoselysine-6-phosphate (MNXM156384; chebi:172917), C12H25N2O10P, charge 0, SMILES N[C@@H](CCCCN[C@@H]1[C@@H](O)[C@H](O)[C@@H](COP(=O)(O)O)O[C@H]1O)C(=O)O
- H2O (WATER; mnx:WATER), H2O, charge 0, SMILES [H]O[H]

The same reaction in each source database:
- MetaCyc RXN1QP9-73: H2O + N6-(6-phospho-D-glucosyl)-L-lysine => L-lysine + D-fructofuranose 6-phosphate
